Pathway figure: Insulin receptor signal transduction via PI3K/PKB pathway
Paper: Development of Insulin Resistance through Induction of miRNA-135 in C2C12 Cells. Maryam Honardoost, et al. Cell J. 2016 Autumn;18(3):353-361. PMC5011323, Fig.1
Candidate Homo sapiens genes, from OCR of the figure and alias matching: IRS2, PRKCH, IRS4, INSR, IRS1, AKT1, PRKD3, PRKCB, SLC2A4, PRKCZ, VAMP2, PRKCG, PRKCD, PRKCQ, PRKCA, PRKCE, PRKCI, TBC1D4

Caption: Insulin receptor signal transduction via PI3K/PKB pathway. Insulin activates tyrosine kinase, which phosphorylates and recruits different substrate adaptors such as the IRS protein family. Tyrosine-phosphorylated IRS subsequently displays binding sites for numerous signaling partners, among which PI3K has a major role in insulin function, mainly via the activation of the PKB and the PKC pathways. It stimulates glucose uptake in the muscles via translocation of GLUT4 vesicles to the plasma membrane through phosphorylation of AS160. Under basal conditions, small positive GLUT4 vesicles also contain VAMP2. VAMP2 is involved in the docking and fusion of GLUT4 vesicles with the plasma membrane and indeed, studies have implicated a role for VAMP2 in insulin-dependent trafficking in cell. PI3K; Phosphatidylinositol-4,5-bisphosphate 3-kinase, PKB; Protein kinase B, IRS; Insulin receptor substrate, PKC; Protein kinase C, GLUT4; Glucose transporter type 4, VAMP2; Vesicle-associated membrane protein 2, AS160; AKT substrate of 160 kDa, and INSR; Insulin receptor.
